Organism: Mus musculus
Source: PhosphoSitePlus regulatory sites

Modified sites with a known effect (2):
- Y143 phosphorylation: PKRHTVLyISPPPED | function: molecular association, regulation | process: transcription, inhibited | protein binding: WWTR1 (induced) | note: Y316 TAZ negatively regulates SL6A12 and SLC5A3 gene expression; luciferase reporter | PMID 23045390
- S155 phosphorylation: PEDLLDNsRMSCQDE | function: intracellular localization | note: regulates nuclear localization | PMID 22992674

Protein: Nfat5 (nuclear factor of activated T cells 5)
Protein type: Transcription factor
UniProt: Q9WV30
